Data on one enzyme class from the literature (BRENDA) (part 5 of 7)

Function (continued):
- physiological function (LSD1 is associated with co-repressor complexes and promotes suppression or activation of gene expression, e.g. LSD1 might be associated to cooperative recruitment to the NFkappaB p65 site for activation in hyperglycemia); Mus musculus, Homo sapiens [Brasacchio 2009]
- physiological function (a distinct short isoform, DELTAN-JMJD2A, of the histone demethylase JMJD2A/KDM4A is required for skeletal muscle differentiation, induction of the DELTAN-JMJD2A isoform at the onset of differentiation. In proliferating myoblasts, muscle specific genes are silenced by epigenetic modifications at their promoters, including histone H3K9 methylation. Derepression of the promoter of the gene encoding the myogenic factor myogenin (Myog) through demethylation of H3K9 residues is a key for initiation of muscle differentiation. By directing the removal of repressive chromatin marks at the Myog promoter, enzyme DELTAN-JMJD2A promotes transcriptional activation of the Myog gene and thus contributes to initiation of muscle-specific gene expression. DELTAN-JMJD2A is essential for differentiation and acts as an activator); Homo sapiens [Verrier 2011b]
- physiological function (depletion of KDM4A in prostate cancer cells inhibits their proliferation and survival in vivo and vitro. Deubiquitinase USP1 regulates KDM4A K48-linked deubiquitination and stability. c-Myc is a key downstream effector of the USP1-KDM4A/androgen receptor axis in driving prostate cancer cell proliferation. Upregulation of KDM4A expression with high USP1 expression is observed in most prostate tumors and inhibition of USP1 promotes prostate cancer cells response to therapeutic agent enzalutamide); Mus musculus [Cui 2020]
- physiological function (enzyme Kdm3b is a Jumonji C domain-containing protein that demethylates mono- and dimethylated lysine 9 of histone H3 (H3K9me1 and H3K9me2). Kdm3b-mediated H3K9 demethylation plays essential roles in maintenance of the circulating IGF-1, postnatal somatic growth, circulating 17beta-estradiol, and female reproductive function); Mus musculus [Liu 2015]
- physiological function (enzyme expression in mice results in hepatic steatosis when fed a high-fat diet, which is accompanied with increased expression of hepatic peroxisome proliferator-activated receptor gamma2 and its steatosis target genes); Mus musculus [Kim 2018]
- physiological function (enzyme over-production may induce alterations in epigenetic histone methylation and affects the expression of key genes that are implicated in carcinogenesis and stem cell properties in human cancer); Homo sapiens [Holowatyj 2013]
- physiological function (enzyme overexpression contributes to the maintenance of a pluripotent state and induces numerous oncogenic effects. KDM4 proteins are a component of the cellular response to postreplicative and exogenous DNA damage); Mus musculus [Young 2013]
- physiological function (enzyme overexpression in HepG2 cells stimulates the expression of peroxisome proliferator-activated receptor gamma2 (PPARgamma2) and its steatosis target genes associated with fatty acid uptake and lipid droplet formation, resulting in increased intracellular triglyceride accumulation. Enzyme-dependent upregulation of PPARgamma2 is associated with the removal of di- and trimethylation of histone H3 lysine 9 on the promoter of PPARgamma2); Homo sapiens [Kim 2018]
- physiological function (histone H3K9 demethylase JMJD2B activates adipogenesis by regulating H3K9 methylation on PPARgamma and C/EBPalpha during adipogenesis in 3T3-L1 preadipocytes, overview. JMJD2B decreases H3K9me3/me2 on the promoter of PPARgamma and C/EBPalpha, which in turn stimulated the expression of PPARgamma and C/EBPalpha); Homo sapiens [Jang 2017]
- physiological function (histone demethylase Dmel\Kdm4A controls genes required for life span and male-specific sex determination in Drosophila melanogaster. Essential role for Dmel\Kdm4A in the transcriptional activation of genes involved in the aging process and male-specific neuronal formation and courtship behavior); Drosophila melanogaster [Lorbeck 2009]
- physiological function (histone demethylase JMJD2B regulates chromatin structure or gene expression by removing methyl residues from trimethylated lysine 9 on histone H3 and is required for tumor cell proliferation and survival in vitro and in vivo, and is overexpressed in gastric cancer); Homo sapiens [Li 2011]
- physiological function (histone demethylases such as members of the Jumonji family revert histone trimethylation. Unlike other demethylases, JmjD2/KDM4 proteins have been shown to remove both lysine 9 and 36 trimethyl marks. Dynamic histone modifications are critical for proper temporal control of neural crest gene expression in vivo. The histone demethylase, JumonjiD2A (JmjD2A/KDM4A), is expressed in the forming neural folds. Direct stage-specific interactions of JmjD2A with regulatory regions of neural crest genes, associated temporal modifications in methylation states of lysine residues are directly affected by JmjD2A activity. Chromatin modifications directly control neural crest genes in vertebrate embryos via modulating histone methylation. JmjD2A plays an important role in neural crest development. H3K9me3 and H3K36me3 occupancy regulates neural crest specifier expression in vivo); Gallus gallus [Strobl-Mazzulla 2010b]
- physiological function (in cancer cells, H3K9me3 is largely enriched in long interspersed nuclear element-1 (LINE-1). A significant proportion of KDM4B-dependent H3K9me3 is located in evolutionarily young LINE-1 elements, which likely retain retrotransposition activity. Ectopic expression of KDM4B promotes LINE-1 expression, while depletion of KDM4B reduces it. KDM4B overexpression enhances LINE-1 retrotransposition efficacy, copy number, and associated DNA damage. Breast cancer cell lines expressing high levels of KDM4B also exhibit increased LINE-1 expression and copy number compared with other cell lines. Pharmacologic inhibition of KDM4B significantly reduces LINE-1 expression and DNA damage in breast cancer cells with excessive KDM4B); Homo sapiens [Xiang 2019]
- physiological function (isoforms Kdm4A and Kdm4B are together essential for mediating ecdysteroid hormone signaling during larval development); Drosophila melanogaster [Tsurumi 2013]
- physiological function (lysine methylation can be erased by the activity of the Jumonji C (JmjC)-domain-containing proteins that demethylate lysine through an amine oxidative reaction in the presence of iron and 2-oxoglutarate. KDM4D specifically catalyzes the demethylation of H3K9me2/me3. RNA interaction with KDM4D N-terminus is essential for KDM4D association with chromatin); Homo sapiens [Zoabi 2014]
- physiological function (rice JMJ706 encodes a heterochromatin-associated H3K9 demethylase involved in the regulation of flower development in rice. JMJ706 regulates a subset of flower development regulatory genes); Oryza sativa [Sun 2008]
- physiological function (specific recognition of H3K9me3/me2 is known to regulate binding of HP1 to chromatin. dJMJD2(1)/CG15835 influences heterochromatin organization, but is excluded from heterochromatin. Overexpression of dJMJD2(1)/CG15835 does not affect the pattern of H3K9me3/me2 at heterochromatin. dJMJD2(1)/CG15835 localizes to multiple euchromatic sites, where it mostly regulates H3K36me3, as its overexpression results in a strong decrease in the levels of H3K36me3. dJMJD2(1)/CG15835 regulates spreading of HP1); Drosophila melanogaster [Lloret-Llinares 2008]
- physiological function (the JmjC histone lysine demethylases (KDMs) are epigenetic regulators involved in the removal of methyl groups from post-translationally modified lysyl residues within histone tails, modulating gene transcription); Homo sapiens [Hancock 2017]
- physiological function (the JmjC histone lysine demethylases (KDMs) are epigenetic regulators involved in the removal of methyl groups from post-translationally modified lysyl residues within histone tails, modulating gene transcription. The activity of some KDMs, including the pseudogene-encoded KDM4E, may be sensitive to changing oxygen concentrations, U2OS cells conditionally overexpressing KDM4A show that the cellular activity of KDM4A against its primary substrate, H3K9me3, displays a graded response to depleting oxygen concentrations in line with the data obtained using isolated protein. KDM4A possesses the potential to act as an oxygen sensor in the context of chromatin modifications, with possible implications for epigenetic regulation in hypoxic disease states); Homo sapiens [Hancock 2017]
- physiological function (the enzyme is responsible for histone 3 lysine 9 demethylation at the cyclin E1 promoter, cyclin E1 induction and B cell proliferation); Mus musculus [Jiang 2019]
- physiological function (the enzyme plays an essential role in regulating metabolic gene expression and normal weight control in mice. The enzyme directly regulates peroxisome proliferator-activated receptor alpha and Ucp1 expression); Mus musculus [Tateishi 2009]
- physiological function (the enzyme protects HCT-116 cells from apoptosis); Homo sapiens [Kim 2012]
- physiological function (the histone lysine demethylase KDM4A regulates H3K9 and H3K36 methylation states); Homo sapiens [Morera 2016]
- physiological function (the testis-enriched histone demethylase, KDM4D, regulates methylation of histone H3 lysine 9 during spermatogenesis in mouse but is dispensable for fertility. Among various methylations of histone H3, methylation of histone H3 lysine 9 (H3K9) by testis-enriched tridemethylase of H3K9 and its regulation are essential for spermatogenesis. Demethylation of H3K9me3 in round spermatids is dispensable for spermatogenesis, possible defects in Kdm4d-null elongating spermatids can be rescued by functional redundancy of the KDM4B demethylase. KDM4D can demethylate H3K9me2 and H3K9me3 into H3K9me1 without significant effects on most of the other histone H3 methylation patterns); Mus musculus [Iwamori 2011]
- physiological function (various types of human cancers exhibit amplification or deletion of KDM4A-D members, which selectively demethylate H3K9 and H3K36, thus implicating their activity in promoting carcinogenesis); Homo sapiens [Kupershmit 2014]
- physiological function histone demethylase JMJD2B plays an essential role in human carcinogenesis through positive regulation of cyclin-dependent kinase 6, transactivation of JMJD2B in lung cancer, elevated levels of JMJD2B expression in bladder cancer. The demethylase activity of JMJD2B possesses an oncogenic activity; Homo sapiens [Toyokawa 2011]
- physiological function KDM4D is a key regulator of adipogenesis in C3H10T1/2 mesenchymal stem cells. The depletion of KDM4D results in impaired differentiation, which can be rescued by exogenous KDM4D, PPARgamma, and C/EBPalpha, but not by C/EBPbeta. KDM4D interacts physically and functionally with both NFIB and MLL1 complex to regulate C/EBPalpha and PPARgamma expression upon adipogenic hormonal induction. KDM4D is dispensable for the binding of both NFIB and MLL1 complex to the target promoters, but the demethylation of trimethylated H3K9 by KDM4D is required for NFIB and MLL1 complex to deposit trimethylated H3K4 and activate PPARgamma and C/EBPalpha expression; Mus musculus [Choi 2020]

Expression:
- Jmjd2c expression is unaffected by 4-hydroxytamoxifen treatment, while Jmjd2a and Jmjd2b are downregulated; Mus musculus [Pedersen 2016]
- down-regulated (upon 4-hydroxytamoxifen treatment, Jmjd2a and Jmjd2b become undetectable by Western blot, while expression levels for other Jmjd2 family members are unaltered); Mus musculus [Pedersen 2016]
- up-regulated (KDM4A expression is upregulated in phosphatase and tensin homolog knockout mouse prostate tissue); Mus musculus [Cui 2020]
- up-regulated (a significant upregulation of KDM4D is observed in gastrointestinal stromal tumour tissue compared with matched normal tissue); Homo sapiens [Hu 2018]
- up-regulated (enzyme expression is induced by beta-adrenergic stimulation); Mus musculus [Tateishi 2009]
- up-regulated (enzyme expression is markedly increased in Hep-G2 cells treated with palmitate and oleate or liver X receptor agonist T09013178); Homo sapiens [Kim 2018]
- up-regulated (enzyme expression is markedly increased in the liver of high-fat diet-induced obese mice); Mus musculus [Kim 2018]
- up-regulated (estrogen receptor alpha is important for JMJD2B expression in hypoxia, JMJD2B can be upregulated in hypoxia in an HIF-1alpha-dependent manner); Homo sapiens [Yang 2010]
- up-regulated (gene Jmjd2c is positively regulated by the ES cell transcription factor Oct4); Mus musculus [Loh 2007]
- up-regulated (induction of NF-kappaB and Jmjd2b by long-term lipolysaccharide treatment); Mus musculus [Das 2013]
- up-regulated (short isoform of JMJD2A is upregulated during muscle differentiation); Homo sapiens [Verrier 2011a]
- up-regulated (the enzyme is overexpressed in many cancer types); Mus musculus [Young 2013]

Localisation:
- Jmjd2a and Jmjd2c both localize to H3K4me3-positive regions. Recruitment of the Jmjd2 H3K9/H3K36 demethylases to H3K4me3-marked nucleosomes; Mus musculus [Pedersen 2016]
- while KDM4C is associated with mitotic chromatin, KDM4A-B proteins are excluded from chromatin throughout prometaphase-telophase; Homo sapiens [Kupershmit 2014]
- chromatin; Homo sapiens, Mus musculus [Yuan 2016, Loh 2007]
- chromatin (KDM4D is recruited to chromatin and recognizes its histone substrates); Homo sapiens [Zoabi 2014]
- chromatin (isozyme KDM4C is associated with chromatin during mitosis, residue R919 on the proximal Tudor domains of KDM4C is critical for its association with chromatin during mitosis. KDM4C protein is localized to mitotic chromatin from prometaphase to telophase); Homo sapiens [Kupershmit 2014]
- cytoplasm; Homo sapiens [Yuan 2016]
- nucleolus; Mus musculus [Bartova 2011]
- nucleoplasm; Mus musculus [Bartova 2011]
- nucleosome (recruitment of the Jmjd2 H3K9/H3K36 demethylases to H3K4me3-marked nucleosomes); Mus musculus [Pedersen 2016]
- nucleus; Mus musculus, Homo sapiens, Gallus gallus, Drosophila melanogaster [Brasacchio 2009, Yang 2010, Strobl-Mazzulla 2010a, Bartova 2011, Hillringhaus 2011a, Ipenberg 2013, Verrier 2011a, Morera 2016, Pedersen 2016, Bavetsias 2016, Yuan 2016, Zoabi 2014, Jang 2017, Li 2011, Marmorstein 2009b, Iwamori 2011, Li 2009, Black 2013, Strobl-Mazzulla 2010b, Lorbeck 2009, Loh 2007, Klose 2006, Das 2013, Lloret-Llinares 2008, Verrier 2011b]
- nucleus; further papers [Chen 2007]
- nucleus (heterochromatin-associated); Oryza sativa [Sun 2008]
- nucleus (the enzyme is mainly localized to euchromatin); Homo sapiens [Jeong 2011]

Source tissue:
- Dmel\Kdm4A expression during development in comparison to other JMJD2 enzymes, overview; Drosophila melanogaster [Lorbeck 2009]
- Kdm3b is highly expressed in the female reproductive organs including ovary, oviduct and uterus; Mus musculus [Liu 2015]
- 3T3-L1 cell; Homo sapiens [Jang 2017]
- A-549 cell; Homo sapiens [Li 2009]
- AGS cell; Homo sapiens [Li 2011]
- aorta (of control and hyperglycemic mice); Mus musculus [Brasacchio 2009]
- B-lymphocyte; Mus musculus [Jiang 2019]
- BEAS-2B cell; Homo sapiens [Li 2009]
- BGC-823 cell; Homo sapiens [Li 2011]
- bone marrow; Mus musculus [Agger 2019, Qi 2020]
- brain; Mus musculus [Das 2013]
- breast cancer cell; Homo sapiens [Yang 2010, Holowatyj 2013]
- breast carcinoma cell; Homo sapiens [Shi 2011]
- bronchial epithelial cell; Homo sapiens [Li 2009]
- brown adipose tissue; Mus musculus [Tateishi 2009]
- Caco-2 cell; Homo sapiens [Bavetsias 2016]
- carcinoma cell; Homo sapiens [Kupershmit 2014, Li 2011]
- carcinoma cell (JMJD2A protein is overexpressed in several tumors); Homo sapiens [An 2017]
- carcinoma cell (KDM4A is amplified and overexpressed in cancer cells of several tumor types); Homo sapiens [Black 2013]
- carcinoma cell (levels of KDM4B histone demethylase are elevated in different types of cancer cells); Homo sapiens [Ipenberg 2013]
- colorectal cancer cell; Homo sapiens [Holowatyj 2013]
- EC-9706 cell; Homo sapiens [Yuan 2016]
- embryo (neural folds); Gallus gallus [Strobl-Mazzulla 2010b]
- embryonic stem cell; Mus musculus [Pedersen 2016]
- embryonic stem cell (feeder-free E14 mouse ES cells); Mus musculus [Loh 2007]
- esophageal squamous cell carcinoma cell; Homo sapiens [Holowatyj 2013]
- esophageal squamous cell carcinoma cell (the histone demethylase KDM4C is enhanced in ALDHbri+ subpopulation, a subpopulation of cells isolated from esophageal squamous cell carcinoma (ESCC) patient-derived tumor specimens marked by an ALDHbri+ phenotype bear stem cell-like features); Homo sapiens [Yuan 2016]
- fibroblast (in wild-type fibroblasts, the chromatin of ribosomal genes, which is dense with H3K9 methylation, lacks JMJD2b-GFP-1086, while mutant and truncated forms of JMJD2b densely occupie the nucleolar compartment); Mus musculus [Bartova 2011]
- gastric cancer cell (JMJD2B expression profile in gastric cancer, overview); Homo sapiens [Li 2011]
- gastrointestinal stromal tumor cell; Homo sapiens [Hu 2018]
- glioma cell; Homo sapiens [Holowatyj 2013]
- HCT-116 cell; Homo sapiens [Kim 2012]
- HEK-293T cell; Homo sapiens [Kim 2012]
- HeLa cell; Homo sapiens [Bavetsias 2016, Li 2011, Tan 2011]
- HEP-3B cell; Homo sapiens [An 2017]
- Hep-G2 cell; Homo sapiens [Kim 2018]
- hepatoma cell; Homo sapiens [An 2017, Holowatyj 2013]
- HGC-27 cell; Homo sapiens [Li 2011]
- HL-60 cell; Homo sapiens [Morera 2016]
- KYSE-150 cell; Homo sapiens [Yuan 2016]
- KYSE-30 cell; Homo sapiens [Yuan 2016]
- larva; Drosophila melanogaster [Lloret-Llinares 2008, Tsurumi 2013]
- liver; Homo sapiens, Mus musculus [An 2017, Kim 2018]
- liver cancer cell; Homo sapiens [An 2017]
- lung cancer cell; Homo sapiens [Li 2009, Holowatyj 2013]
- lung cancer cell elevated activity of JMJD2B expression; Homo sapiens [Toyokawa 2011]
- MCF-10A cell; Homo sapiens [Xiang 2019]
- MCF-7 cell; Homo sapiens [Yang 2010, Shi 2011, Xiang 2019]
- MDA-MB-231 cell; Homo sapiens [Yang 2010, Xiang 2019]
- MDA-MB-361 cell; Homo sapiens [Yang 2010]
- MDA-MB-468 cell; Homo sapiens [Yang 2010]
- medulloblastoma cell; Homo sapiens [Holowatyj 2013]
- muscle (short isoform of JMJD2A is upregulated during muscle differentiation, expression analysis and pattern, overview); Homo sapiens [Verrier 2011a]
- myoblast; Homo sapiens [Verrier 2011b]
- myotube; Homo sapiens [Verrier 2011a, Verrier 2011b]
- NE-4C cell; Mus musculus [Das 2013]
- neural crest; Gallus gallus [Strobl-Mazzulla 2010a]
- neural crest (JmjD2A transcripts are observed in the neural plate, neural plate border, and non-neural ectoderm, highest expression of JmjD2A at stage 5, decreasing from stage 8 onward); Gallus gallus [Strobl-Mazzulla 2010b]
- neural stem cell; Mus musculus [Das 2013]
- ovary; Mus musculus [Liu 2015]
- ovary cancer cell; Homo sapiens [Holowatyj 2013]
- oviduct; Mus musculus [Liu 2015]
- peripheral blood cell; Mus musculus [Agger 2019]
- preadipocyte; Homo sapiens [Jang 2017]
- promyelocytic leukemia cell; Homo sapiens [Morera 2016]
- prostate gland cancer cell; Homo sapiens [Holowatyj 2013]
- renal cell carcinoma cell; Homo sapiens [Holowatyj 2013]
- salivary gland; Drosophila melanogaster [Lloret-Llinares 2008, Tsurumi 2013]
- skeletal muscle; Mus musculus [Tateishi 2009]
- skeletal muscle (the short isoform of JMJD2A is upregulated during muscle differentiation, expression analysis and pattern, overview); Homo sapiens [Verrier 2011b]
- spermatocyte; Mus musculus [Iwamori 2011]
- ST-2 cell; Mus musculus [Qi 2020]
- stomach; Homo sapiens [Li 2011, Hu 2018]
- T-47D cell; Homo sapiens [Yang 2010, Xiang 2019]
- testis (preferential expression of KDM4D (also known as JMJD2D), one of the tridemethylases of H3K9 in the testis); Mus musculus [Iwamori 2011]
- U2-OS cell; Homo sapiens [Hancock 2017, Zoabi 2014, Kupershmit 2014, Kim 2012]
- urinary bladder cancer cell elevated levels of JMJD2B expression; Homo sapiens [Toyokawa 2011]
- uterus; Mus musculus [Liu 2015]
- vascular cell; Homo sapiens [Brasacchio 2009]
- white adipose tissue; Homo sapiens [Jang 2017]
- ZR-75-30 cell; Homo sapiens [Xiang 2019]

Enzyme: EC 1.14.11.66: [histone H3]-trimethyl-L-lysine9 demethylase.

References:
[Brasacchio 2009] Brasacchio, D.; Okabe, J.; Tikellis, C.; Balcerczyk, A.; George, P.; Baker, E.K.; Calkin, A.C.; Brownlee, M.; Cooper, M.E.; El-Osta, A. Hyperglycemia induces a dynamic cooperativity of histone methylase and demethylase enzymes associated with gene-activating epigenetic marks that coexist on the lysine tail (2009), Diabetes, 58, 1229-1236.
[Sun 2008] Sun, Q.; Zhou, D. Rice jmjC domain-containing gene JMJ706 encodes H3K9 demethylase required for floral organ development (2008), Proc. Natl. Acad. Sci. USA, 105, 13679-13684.
[Yang 2010] Yang, J.; Jubb, A.M.; Pike, L.; Buffa, F.M.; Turley, H.; Baban, D.; Leek, R.; Gatter, K.C.; Ragoussis, J.; Harris, A.L. The histone demethylase JMJD2B is regulated by estrogen receptor alpha and hypoxia, and is a key mediator of estrogen induced growth (2010), Cancer Res., 70, 6456-6466.
[Strobl-Mazzulla 2010a] Strobl-Mazzulla, P.H.; Sauka-Spengler, T.; Bronner-Fraser, M. Histone demethylase JmjD2A regulates neural crest specification (2010), Dev. Cell, 19, 460-468.
[Bartova 2011] Bartova, E.; Stixova, L.; Galiova, G.; Harni?arova Horakova, A.; Legartova, S.; Kozubek, S. Mutant genetic background affects the functional rearrangement and kinetic properties of JMJD2b histone demethylase (2011), J. Mol. Biol., 405, 679-695.
[Toyokawa 2011] Toyokawa, G.; Cho, H.; Iwai, Y.; Yoshimatsu, M.; Takawa, M.; Hayami, S.; Maejima, K.; Shimizu, N.; Tanaka, H.; Tsunoda, T.; Field, H.; Kelly, J.; Neal, D.; Ponder, B.; Maehara, Y.; Nakamura, Y.; Hamamoto, R. The histone demethylase JMJD2B plays an essential role in human carcinogenesis through positive regulation of cyclin-dependent kinase 6 (2011), Cancer Prev. Res. (Phila), 4, 2051-2061.
[Hillringhaus 2011a] Hillringhaus, L.; Yue, W.W.; Rose, N.R.; Ng, S.S.; Gileadi, C.; Loenarz, C.; Bello, S.H.; Bray, J.E.; Schofield, C.J.; Oppermann, U. Structural and evolutionary basis for the dual substrate selectivity of human KDM4 histone demethylase family (2011), J. Biol. Chem., 286, 41616-41625.
[Ipenberg 2013] Ipenberg, I.; Guttmann-Raviv, N.; Khoury, H.P.; Kupershmit, I.; Ayoub, N. Heat shock protein 90 (Hsp90) selectively regulates the stability of KDM4B/JMJD2B histone demethylase (2013), J. Biol. Chem., 288, 14681-14687.
[Verrier 2011a] Verrier, L.; Escaffit, F.; Chailleux, C.; Trouche, D.; Vandromme, M. A new isoform of the histone demethylase JMJD2A/KDM4A is required for skeletal muscle differentiation (2011), PLoS Genet., 7, e1001390.
[Shi 2011] Shi, L.; Sun, L.; Li, Q.; Liang, J.; Yu, W.; Yi, X.; Yang, X.; Li, Y.; Han, X.; Zhang, Y.; Xuan, C.; Yao, Z.; Shang, Y. Histone demethylase JMJD2B coordinates H3K4/H3K9 methylation and promotes hormonally responsive breast carcinogenesis (2011), Proc. Natl. Acad. Sci. USA, 108, 7541-7546.
[Hancock 2017] Hancock, R.L.; Masson, N.; Dunne, K.; Flashman, E.; Kawamura, A. The activity of JmjC histone lysine demethylase KDM4A is highly sensitive to oxygen concentrations (2017), ACS Chem. Biol., 12, 1011-1019 .
[Morera 2016] Morera, L.; Roatsch, M.; Fuerst, M.C.; Hoffmann, I.; Senger, J.; Hau, M.; Franz, H.; Schuele, R.; Heinrich, M.R.; Jung, M. 4-biphenylalanine- and 3-phenyltyrosine-derived hydroxamic acids as inhibitors of the JumonjiC-domain-containing histone demethylase KDM4A (2016), ChemMedChem, 11, 2063-2083 .
[Pedersen 2016] Pedersen, M.T.; Kooistra, S.M.; Radzisheuskaya, A.; Laugesen, A.; Johansen, J.V.; Hayward, D.G.; Nilsson, J.; Agger, K.; Helin, K. Continual removal of H3K9 promoter methylation by Jmjd2 demethylases is vital for ESC self-renewal and early development (2016), EMBO J., 35, 1550-1564 .
[Liu 2015] Liu, Z.; Chen, X.; Zhou, S.; Liao, L.; Jiang, R.; Xu, J. The histone H3K9 demethylase Kdm3b is required for somatic growth and female reproductive function (2015), Int. J. Biol. Sci., 11, 494-507 .
[Bavetsias 2016] Bavetsias, V.; Lanigan, R.M.; Ruda, G.F.; Atrash, B.; McLaughlin, M.G.; Tumber, A.; Mok, N.Y.; Le Bihan, Y.V.; Dempster, S.; Boxall, K.J.; Jeganathan, F.; Hatch, S.B.; Savitsky, P.; Velupillai, S.; Krojer, T.; England, K.S.; Sejberg, J.; Thai, C.; Donovan, A.; Pal, A.; Scozzafava, G.; Bennett, J.M.; Kawamu, A. 8-Substituted pyrido[3,4-d]pyrimidin-4(3H)-one derivatives as potent, cell permeable, KDM4 (JMJD2) and KDM5 (JARID1) histone lysine demethylase inhibitors (2016), J. Med. Chem., 59, 1388-1409 .
[Yuan 2016] Yuan, X.; Kong, J.; Ma, Z.; Li, N.; Jia, R.; Liu, Y.; Zhou, F.; Zhan, Q.; Liu, G.; Gao, S. KDM4C, a H3K9me3 histone demethylase, is involved in the maintenance of human ESCC-initiating cells by epigenetically enhancing SOX2 expression (2016), Neoplasia, 18, 594-609 .
[Zoabi 2014] Zoabi, M.; Nadar-Ponniah, P.T.; Khoury-Haddad, H.; Usaj, M.; Budowski-Tal, I.; Haran, T.; Henn, A.; Mandel-Gutfreund, Y.; Ayoub, N. RNA-dependent chromatin localization of KDM4D lysine demethylase promotes H3K9me3 demethylation (2014), Nucleic Acids Res., 42, 13026-13038 .
[Kupershmit 2014] Kupershmit, I.; Khoury-Haddad, H.; Awwad, S.W.; Guttmann-Raviv, N.; Ayoub, N. KDM4C (GASC1) lysine demethylase is associated with mitotic chromatin and regulates chromosome segregation during mitosis (2014), Nucleic Acids Res., 42, 6168-6182 .
[An 2017] An, J.; Xu, J.; Li, J.; Jia, S.; Li, X.; Lu, Y.; Yang, Y.; Lin, Z.; Xin, X.; Wu, M.; Zheng, Q.; Pu, H.; Gui, X.; Li, T.; Lu, D. HistoneH3 demethylase JMJD2A promotes growth of liver cancer cells through up-regulating miR372 (2017), Oncotarget, 8, 49093-49109 .
[Jang 2017] Jang, M.K.; Kim, J.H.; Jung, M.H. Histone H3K9 demethylase JMJD2B activates adipogenesis by regulating H3K9 methylation on PPARgamma and C/EBPalpha during adipogenesis (2017), PLoS ONE, 12, e0168185 .
[Li 2011] Li, W.; Zhao, L.; Zang, W.; Liu, Z.; Chen, L.; Liu, T.; Xu, D.; Jia, J. Histone demethylase JMJD2B is required for tumor cell proliferation and survival and is overexpressed in gastric cancer (2011), Biochem. Biophys. Res. Commun., 416, 372-378 .
[Marmorstein 2009b] Marmorstein, R.; Trievel, R.C. Histone modifying enzymes structures, mechanisms, and specificities (2009), Biochim. Biophys. Acta, 1789, 58-68 .
[Iwamori 2011] Iwamori, N.; Zhao, M.; Meistrich, M.L.; Matzuk, M.M. The testis-enriched histone demethylase, KDM4D, regulates methylation of histone H3 lysine 9 during spermatogenesis in the mouse but is dispensable for fertility (2011), Biol. Reprod., 84, 1225-1234 .
[Li 2009] Li, Q.; Ke, Q.; Costa, M. Alterations of histone modifications by cobalt compounds (2009), Carcinogenesis, 30, 1243-1251 .
[Black 2013] Black, J.C.; Manning, A.L.; Van Rechem, C.; Kim, J.; Ladd, B.; Cho, J.; Pineda, C.M.; Murphy, N.; Daniels, D.L.; Montagna, C.; Lewis, P.W.; Glass, K.; Allis, C.D.; Dyson, N.J.; Getz, G.; Whetstine, J.R. KDM4A lysine demethylase induces site-specific copy gain and rereplication of regions amplified in tumors (2013), Cell, 154, 541-555 .
[Strobl-Mazzulla 2010b] Strobl-Mazzulla, P.H.; Sauka-Spengler, T.; Bronner-Fraser, M. Histone demethylase JmjD2A regulates neural crest specification (2010), Dev. Cell, 19, 460-468 .
[Lorbeck 2009] Lorbeck, M.T.; Singh, N.; Zervos, A.; Dhatta, M.; Lapchenko, M.; Yang, C.; Elefant, F. The histone demethylase Dmel\Kdm4A controls genes required for life span and male-specific sex determination in Drosophila (2009), Gene, 450, 8-17 .
[Loh 2007] Loh, Y.; Zhang, W.; Chen, X.; George, J.; Ng, H. Jmjd1a and Jmjd2c histone H3 Lys 9 demethylases regulate self-renewal in embryonic stem cells (2007), Genes Dev., 21, 2545-2557 .
[Tan 2011] Tan, M.K.; Lim, H.J.; Harper, J.W. SCF(FBXO22) regulates histone H3 lysine 9 and 36 methylation levels by targeting histone demethylase KDM4A for ubiquitin-mediated proteasomal degradation (2011), Mol. Cell. Biol., 31, 3687-3699 .
[Klose 2006] Klose, R.J.; Yamane, K.; Bae, Y.; Zhang, D.; Erdjument-Bromage, H.; Tempst, P.; Wong, J.; Zhang, Y. The transcriptional repressor JHDM3A demethylates trimethyl histone H3 lysine 9 and lysine 36 (2006), Nature, 442, 312-316 .
[Tateishi 2009] Tateishi, K.; Okada, Y.; Kallin, E.; Zhang, Y. Role of Jhdm2a in regulating metabolic gene expression and obesity resistance (2009), Nature, 458, 757-761 .
[Das 2013] Das, N.D.; Choi, M.R.; Jung, K.H.; Park, J.H.; Lee, H.T.; Das, A.; Kim, S.H.; Chai, Y.G. Functional analysis of histone demethylase Jmjd2b on lipopolysaccharide-treated murine neural stem cells (NSCs) (2013), Neurotox. Res., 23, 154-165 .
[Lloret-Llinares 2008] Lloret-Llinares, M.; Carre, C.; Vaquero, A.; de Olano, N.; Azorin, F. Characterization of Drosophila melanogaster JmjC+N histone demethylases (2008), Nucleic Acids Res., 36, 2852-2863 .
[Verrier 2011b] Verrier, L.; Escaffit, F.; Chailleux, C.; Trouche, D.; Vandromme, M. A new isoform of the histone demethylase JMJD2A/KDM4A is required for skeletal muscle differentiation (2011), PLoS Genet., 7, e1001390 .
[Chen 2007] Chen, Z.; Zang, J.; Kappler, J.; Hong, X.; Crawford, F.; Wang, Q.; Lan, F.; Jiang, C.; Whetstine, J.; Dai, S.; Hansen, K.; Shi, Y.; Zhang, G. Structural basis of the recognition of a methylated histone tail by JMJD2A (2007), Proc. Natl. Acad. Sci. USA, 104, 10818-10823 .
[Young 2013] Young, L.C.; Hendzel, M.J. The oncogenic potential of Jumonji D2 (JMJD2/KDM4) histone demethylase overexpression (2013), Biochem. Cell Biol., 91, 369-377 .
[Holowatyj 2013] Holowatyj, A.; Yang, Z. The role of histone demethylase GASC1 in cancer and its therapeutic potential (2013), Curr. Cancer. Ther. Rev., 9, 78-85 .
[Jeong 2011] Jeong, Y.S.; Park, J.S.; Ko, Y.; Kang, Y.K. JHDM3A module as an effector molecule in guide-directed modification of target chromatin (2011), J. Biol. Chem., 286, 4461-4470 .
[Jiang 2019] Jiang, Y.; Li, C.; Wu, Q.; An, P.; Huang, L.; Wang, J.; Chen, C.; Chen, X.; Zhang, F.; Ma, L.; Liu, S.; He, H.; Xie, S.; Sun, Y.; Liu, H.; Zhan, Y.; Tao, Y.; Liu, Z.; Sun, X.; Hu, Y.; Wang, Q.; Ye, D.; Zhang, J.; Zou, S.; Wang, Y.; Wei, G.; Liu, Y.; Shi, Y.; Eugene Chin, Y.; Hao, Y.; Wang, F.; Zhang, X. Iron-dependent histone 3 lysine 9 demethylation controls B cell proliferation and humoral immune responses (2019), Nat. Commun., 10, 2935 .
[Kim 2012] Kim, T.D.; Oh, S.; Shin, S.; Janknecht, R. Regulation of tumor suppressor p53 and HCT116 cell physiology by histone demethylase JMJD2D/KDM4D (2012), PLoS ONE, 7, e34618 .
[Tsurumi 2013] Tsurumi, A.; Dutta, P.; Dutta, P.; Shang, R.; Yan, S.J.; Sheng, R.; Li, W.X. Drosophila Kdm4 demethylases in histone H3 lysine 9 demethylation and ecdysteroid signaling (2013), Sci. Rep., 3, 2894 .
[Kim 2018] Kim, J.H.; Jung, D.Y.; Nagappan, A.; Jung, M.H. Histone H3K9 demethylase JMJD2B induces hepatic steatosis through upregulation of PPARgamma2 (2018), Sci. Rep., 8, 13734 .
[Agger 2019] Agger, K.; Nishimura, K.; Miyagi, S.; Messling, J.E.; Rasmussen, K.D.; Helin, K. The KDM4/JMJD2 histone demethylases are required for hematopoietic stem cell maintenance (2019), Blood, 134, 1154-1158 .
[Xiang 2019] Xiang, Y.; Yan, K.; Zheng, Q.; Ke, H.; Cheng, J.; Xiong, W.; Shi, X.; Wei, L.; Zhao, M.; Yang, F.; Wang, P.; Lu, X.; Fu, L.; Lu, X.; Li, F. Histone demethylase KDM4B promotes DNA damage by activating long interspersed nuclear element-1 (2019), Cancer Res., 79, 86-98 .
[Cui 2020] Cui, S.Z.; Lei, Z.Y.; Guan, T.P.; Fan, L.L.; Li, Y.Q.; Geng, X.Y.; Fu, D.X.; Jiang, H.W.; Xu, S.H. Targeting USP1-dependent KDM4A protein stability as a potential prostate cancer therapy (2020), Cancer Sci., 111, 1567-1581 .
[Qi 2020] Qi, Q.; Wang, Y.; Wang, X.; Yang, J.; Xie, Y.; Zhou, J.; Li, X.; Wang, B. Histone demethylase KDM4A regulates adipogenic and osteogenic differentiation via epigenetic regulation of C/EBPalpha and canonical Wnt signaling (2020), Cell. Mol. Life Sci., 77, 2407-2421 .
[Hu 2018] Hu, F.; Li, H.; Liu, L.; Xu, F.; Lai, S.; Luo, X.; Hu, J.; Yang, X. Histone demethylase KDM4D promotes gastrointestinal stromal tumor progression through HIF1beta/VEGFA signalling (2018), Mol. Cancer, 17, 107 .
[Choi 2020] Choi, J.H.; Lee, H. Histone demethylase KDM4D cooperates with NFIB and MLL1 complex to regulate adipogenic differentiation of C3H10T1/2 mesenchymal stem cells (2020), Sci. Rep., 10, 3050 .